Organism: Bacteroides thetaiotaomicron (strain ATCC 29148 / DSM 2079 / JCM 5827 / CCUG 10774 / NCTC 10582 / VPI-5482 / E50)

Sub-pathway: pyridoxine 5'-phosphate from D-erythrose 4-phosphate
Step 2 of 5: Erythronate-4-phosphate dehydrogenase, gene pdxB (BT_3361), UniProt Q8A2E4, EC 1.1.1.290
  4-phospho-D-erythronate + NAD(+) = (R)-3-hydroxy-2-oxo-4-phosphooxybutanoate + NADH + H(+) [RHEA:18829]
  Location: Cytoplasm
  Function: Catalyzes the oxidation of erythronate-4-phosphate to 3-hydroxy-2-oxo-4-phosphonooxybutanoate.
  Evidence for the pathway: by sequence model
Step 3 of 5: Phosphoserine aminotransferase, gene serC (BT_1153), UniProt Q8A8L4, EC 2.6.1.52
  O-phospho-L-serine + 2-oxoglutarate = 3-phosphooxypyruvate + L-glutamate [RHEA:14329]
  4-(phosphooxy)-L-threonine + 2-oxoglutarate = (R)-3-hydroxy-2-oxo-4-phosphooxybutanoate + L-glutamate [RHEA:16573]
  Cofactors: pyridoxal 5'-phosphate
  Location: Cytoplasm
  Evidence for the pathway: by sequence model
Step 4 of 5: 4-hydroxythreonine-4-phosphate dehydrogenase, gene pdxA (BT_4374), UniProt Q89ZK3, EC 1.1.1.262
  4-(phosphooxy)-L-threonine + NAD(+) = 3-amino-2-oxopropyl phosphate + CO2 + NADH [RHEA:32275]
  Cofactors: a divalent metal cation
  Location: Cytoplasm
  Evidence for the pathway: by similarity
Step 5 of 5: Pyridoxine 5'-phosphate synthase, gene pdxJ (BT_3918), UniProt Q8A0V3, EC 2.6.99.2
  3-amino-2-oxopropyl phosphate + 1-deoxy-D-xylulose 5-phosphate = pyridoxine 5'-phosphate + phosphate + 2 H2O + H(+) [RHEA:15265]
  Location: Cytoplasm
  Evidence for the pathway: by sequence model

Pathway: pyridoxine 5'-phosphate biosynthesis (cofactor biosynthesis) in Bacteroides thetaiotaomicron (strain ATCC 29148 / DSM 2079 / JCM 5827 / CCUG 10774 / NCTC 10582 / VPI-5482 / E50).
